Putative N-acetylgalactosamine-6-phosphate deacetylase (agaA, b3135, UniProt P42906)

Organism: Escherichia coli K-12 MG1655
EC: 3.5.1.-
Location: Cytoplasmic
General function: Involved in hydrolase activity
Specific function: N-acetyl-D-galactosamine 6-phosphate + H(2)O = D-galactosamine 6-phosphate + acetate

Metabolites
Acetic acid; D-Galactosamine 6-phosphate; N-Acetyl-D-galactosamine 6-phosphate; Water

Gene Ontology
Function: catalytic activity; hydrolase activity

References
PMID 9278503, PMID 16738553, PMID 8932697, PMID 16397293